nocturnin
Rhea reaction RHEA:28050

Enzyme classification: EC 3.1.3.108, nocturnin
Equation: NADP(+) + H2O = phosphate + NAD(+)
Participants:
- NADP(+) [NADP(3−)]: CHEBI:58349; formula C21H25N7O17P3, charge -3; SMILES NC(=O)c1ccc[n+]([C@@H]2O[C@H](COP(=O)([O-])OP(=O)([O-])OC[C@H]3O[C@@H](n4cnc5c(N)ncnc54)[C@H](OP(=O)([O-])[O-])[C@@H]3O)[C@@H](O)[C@H]2O)c1
- H2O [water]: CHEBI:15377; formula H2O, charge 0; SMILES O
- phosphate [hydrogenphosphate]: CHEBI:43474; formula HO4P, charge -2; SMILES O=P([O-])([O-])O
- NAD(+) [NAD(1−)]: CHEBI:57540; formula C21H26N7O14P2, charge -1; SMILES NC(=O)c1ccc[n+]([C@@H]2O[C@H](COP(=O)([O-])OP(=O)([O-])OC[C@H]3O[C@@H](n4cnc5c(N)ncnc54)[C@H](O)[C@@H]3O)[C@@H](O)[C@H]2O)c1
Reaction SMILES (left to right): NC(=O)C1=CC=C[N+]([C@@H]2O[C@H](COP(=O)([O-])OP(=O)([O-])OC[C@H]3O[C@@H](N4C=NC5=C4N=CN=C5N)[C@H](OP(=O)([O-])[O-])[C@@H]3O)[C@@H](O)[C@H]2O)=C1.[H]O[H]>>O=P([O-])([O-])O.NC(=O)C1=CC=C[N+]([C@@H]2O[C@H](COP(=O)([O-])OP(=O)([O-])OC[C@H]3O[C@@H](N4C=NC5=C4N=CN=C5N)[C@H](O)[C@@H]3O)[C@@H](O)[C@H]2O)=C1
Status: approved, chemically balanced.
Gene Ontology function: GO:0019178 NADP phosphatase activity
Cross-references: EcoCyc RXN-5822; MetaCyc RXN-5822; KEGG R00118

Enzymes curated in Swiss-Prot (7 proteins, 7 organisms):
- Drosophila melanogaster (Fruit fly): cu, Nocturnin (A8JQX3; physiological direction left-to-right; experimental; PMID:31147539)
- Homo sapiens (Human): NOCT, Nocturnin (Q9UK39; physiological direction left-to-right; experimental; PMID:31147539)
- Methanocaldococcus jannaschii (strain ATCC 43067 / DSM 2661 / JAL-1 / JCM 10045 / NBRC 100440) (Methanococcus jannaschii): MJ0917, Bifunctional NADP phosphatase/NAD kinase (Q58327; physiological direction left-to-right; experimental; PMID:16192277)
- Methanococcus maripaludis (strain DSM 14266 / JCM 13030 / NBRC 101832 / S2 / LL): MMP1489, Bifunctional NADP phosphatase/NAD kinase (Q6LX63; physiological direction left-to-right; by similarity)
- Mus musculus (Mouse): Noct, Nocturnin (O35710; physiological direction left-to-right; by similarity)
- Rattus norvegicus (Rat): Noct, Nocturnin (Q9ET55; physiological direction left-to-right; by similarity)
- Xenopus laevis (African clawed frog): noct, Nocturnin (P79942; physiological direction left-to-right; by similarity)

Literature: PMID:29860338, PMID:18391451, PMID:31147539, PMID:10760156, PMID:16192277, PMID:30389976
